MNXR167800: reaction in the MetaNetX namespace

Reaction: H(+) (MNXM1) + ADP (MNXM40333) + 1-octadecanoyl-2-(5Z,8Z,11Z,14Z)-eicosatetraenoyl-sn-glycero-3-phospho-1D-myo-inositol 5-phosphate (MNXM76687) = ATP (MNXM3) + 1-octadecanoyl-2-(5Z,8Z,11Z,14Z-eicosatetraenoyl)-sn-glycero-3-phospho-(1D-myo-inositol) (MNXM680603)
Mass and charge balanced.

The same reaction in each source database:
- Rhea 40375: 1-octadecanoyl-2-(5Z,8Z,11Z,14Z-eicosatetraenoyl)-sn-glycero-3-phospho-(1D-myo-inositol) + ATP = 1-octadecanoyl-2-(5Z,8Z,11Z,14Z)-eicosatetraenoyl-sn-glycero-3-phospho-1D-myo-inositol 5-phosphate + ADP + H(+)
